CEBPE: pathway-derived functional interactions
Reactome functional interaction network. Organism: Homo sapiens.

- CEBPE acts on [expression control] ALOX5AP, GATA1, LTF, MYC, NOL3, SPI1.
- CEBPE is acted on by [expression control] CTCF, RAD21, TAL1.